Pathway: pyridoxal 5'-phosphate salvage
Organism: Vesicomyosocius okutanii subsp. Calyptogena okutanii (strain HA)

Class: Cofactor metabolism

Sub-pathway: pyridoxal 5'-phosphate from pyridoxamine 5'-phosphate
Step 1 of 1: Pyridoxine/pyridoxamine 5'-phosphate oxidase, gene pdxH (COSY_0404), UniProt A5CX08, EC 1.4.3.5
  pyridoxamine 5'-phosphate + O2 + H2O = pyridoxal 5'-phosphate + H2O2 + NH4(+) [RHEA:15817]
  pyridoxine 5'-phosphate + O2 = pyridoxal 5'-phosphate + H2O2 [RHEA:15149]
  Cofactors: FMN
  Evidence for the pathway: by sequence model

Sub-pathway: pyridoxal 5'-phosphate from pyridoxine 5'-phosphate
Step 1 of 1: Pyridoxine/pyridoxamine 5'-phosphate oxidase, gene pdxH (COSY_0404), UniProt A5CX08, EC 1.4.3.5
  pyridoxamine 5'-phosphate + O2 + H2O = pyridoxal 5'-phosphate + H2O2 + NH4(+) [RHEA:15817]
  pyridoxine 5'-phosphate + O2 = pyridoxal 5'-phosphate + H2O2 [RHEA:15149]
  Cofactors: FMN
  Function: Catalyzes the oxidation of either pyridoxine 5'-phosphate (PNP) or pyridoxamine 5'-phosphate (PMP) into pyridoxal 5'-phosphate (PLP).
  Evidence for the pathway: by sequence model
